Candidate Homo sapiens genes, from OCR of the figure and alias matching: FANCM, FAAP24, ATR, ATRIP, FAN1

Caption: FA-regulated ICL repair. ICL-stalled replication forks (one fork on each side of the ICL) are recognized by FANCM–FAAP24–MHF complex, which in turn recruits FA core complex to the damage site and activates ATRIP/ATR signaling via the recruitment of replication protein A. ATR phosphorylates FA pathway components and promotes FANCD2 (D2) monoubiquitination, and one of the forks continues to progress to the cross-link site. By the time the fork reaches position −1, FANCD2 has been monoubiquitinated by the FA core complex. FANCD2-Ub–FANCI recruits FAN1 to the damage site, where FAN1 performs nucleolytic incisions and promotes the unhooking of the cross-link, allowing lesion bypass by TLS polymerases. FAN1 may also be involved in later steps in this model, such as DNA excision and homologous recombination (HR). P, phosphate; I, FANCI.
Paper: A new nuclease member of the FAN club. Min Huang, et al. Nat Struct Mol Biol. ;17(8):926-928. PMC2945811, F1
Pathway figure: FA-regulated ICL repair
